fluorescein glucuronide
Homo sapiens, Comparative Toxicogenomics Database, MeSH C041357

Interactions in context:
- UGT2B15 protein results in increased abundance of fluorescein glucuronide (PMID 7835232)
